Vonoprazan and amoxicillin
KEGG drug D12756
Also called: Voquezna (TN)

## Properties
  Component: Margetuximab, Amoxicillin

## Efficacy
  Antibacterial

## Diseases
  Helicobacter pylori infection

## Metabolism
  Enzyme: CYP3A4, CYP3A5, CYP2B6, CYP2C19, CYP2C9, CYP2D6

## Class
  Metabolizing enzyme substrate
  DG02919  CYP2B6 substrate
  DG01642  CYP2C9 substrate
  DG01639  CYP2C19 substrate
  DG01644  CYP2D6 substrate
  DG01633  CYP3A/CYP3A4 substrate
  DG02913  CYP3A4 substrate
  DG02925  CYP3A5 substrate

## Classification
  USP drug classification > Gastrointestinal Agents > Gastrointestinal Agents, Other > Amoxicillin/ Vonoprazan
  Drug groups > Metabolizing enzyme substrate > DG02919  CYP2B6 substrate
  Drug groups > Metabolizing enzyme substrate > DG01642  CYP2C9 substrate
  Drug groups > Metabolizing enzyme substrate > DG01639  CYP2C19 substrate
  Drug groups > Metabolizing enzyme substrate > DG01644  CYP2D6 substrate
  Drug groups > Metabolizing enzyme substrate > DG01633  CYP3A/CYP3A4 substrate > DG02913  CYP3A4 substrate
  Drug groups > Metabolizing enzyme substrate > DG02925  CYP3A5 substrate
  Antimicrobials > Antibacterials > Cell wall biosynthesis inhibitor, beta-lactam > Combination for eradication of H. pylori
  Drug metabolizing enzymes and transporters [br08309.html] > Drug metabolizing enzymes

## Comment
  Vonoprazan is metabolized by CYP3A4/5, CYP2B6, CYP2C19, CYP2C9 and CYP2D6.
  Product: D12756<US>

## Cross-references
  PubChem: 497621169
